Relations of Homo sapiens PGGT1B in Comparative Toxicogenomics Database, through Pathway Commons
Gene-to-gene relations here were derived automatically, often by joining two papers through a shared chemical. They need not mean that one gene acts on the other.

PGGT1B changes the state of MAPK1 [PMID 18625914]; MAPK3 [PMID 18625914]; MMP1 [PMID 18625914].
PGGT1B has its expression controlled by INS [PMID 28628672].
PGGT1B is affected by 2,3,7,8-tetrachlorodibenzodioxine [PMID 17101203]; 3-isobutyl-1-methyl-7H-xanthine [PMID 28628672]; 4,4'-sulfonyldiphenol [PMID 28628672]; Arsenic Trioxide [PMID 20458559]; CGP 52608 [PMID 28238834]; Enterolactone [PMID 19167446]; Lactic Acid [PMID 30851411]; Resveratrol [PMID 23557933]; benzo[a]pyrene diol epoxide I [PMID 20018196]; bisphenol A [PMID 28628672]; cadmium atom [PMID 35301059]; coumestrol [PMID 19167446]; cyclosporin A [PMID 25562108]; dexamethasone [PMID 28628672]; dicrotophos [PMID 28302478]; doxorubicin [PMID 29803840]; hydrogen peroxide [PMID 12414654]; indometacin [PMID 28628672]; menadione [PMID 12414654]; methylmercury chloride [PMID 28001369]; ochratoxin A [PMID 30559759]; tamoxifen [PMID 15604281]; tert-butyl hydroperoxide [PMID 12414654]; trichostatin A [PMID 28542535]; urethane [PMID 28818685].
PGGT1B is affected by valproic acid [PMID 23179753, 27188386].
PGGT1B is in a complex with RORA.